Organism: Neisseria meningitidis serogroup C / serotype 2a (strain ATCC 700532 / DSM 15464 / FAM18)

Member: 7-cyano-7-deazaguanine synthase, gene queC (NMC0464), UniProt A1KSD4, EC 6.3.4.20
  7-carboxy-7-carbaguanine + NH4(+) + 2 ATP => 7-cyano-7-carbaguanine + 2 AMP + 2 diphosphate + 2 H(+) [RHEA:27982]
  7-carboxy-7-carbaguanine + ATP + H(+) => 7-carboxyadenylyl-7-carbaguanine + diphosphate [RHEA:85175]
  7-carboxyadenylyl-7-carbaguanine + NH4(+) => 7-amido-7-carbaguanine + AMP + 2 H(+) [RHEA:85179]
  7-amido-7-carbaguanine + ATP => 7-iminomethyladenylyl-7-carbaguanine + diphosphate [RHEA:85183]
  7-iminomethyladenylyl-7-carbaguanine => 7-cyano-7-carbaguanine + AMP + H(+) [RHEA:85187]
  Cofactors: Zn(2+)
  Evidence for the pathway: by sequence model

Pathway: 7-cyano-7-deazaguanine biosynthesis (purine metabolism) in Neisseria meningitidis serogroup C / serotype 2a (strain ATCC 700532 / DSM 15464 / FAM18).
